sesamol
Rattus norvegicus, Comparative Toxicogenomics Database, MeSH C025583

Interactions in context:
- sesamol inhibits the reaction [Aluminum Oxide results in increased expression of CASP3 mRNA] (PMID 35403826)
- sesamol inhibits the reaction [Aluminum Oxide results in decreased activity of CAT protein] (PMID 35403826)
- sesamol inhibits the reaction [Aluminum Oxide results in increased expression of GSTA1 mRNA] (PMID 35403826)
- sesamol inhibits the reaction [Aluminum Oxide results in decreased activity of SOD1 protein] (PMID 35403826)
- Lipids promotes the reaction [sesamol inhibits the reaction [Carbon Tetrachloride results in increased expression of TNF protein]] (PMID 25410024)
- sesamol inhibits the reaction [Aluminum Oxide results in increased expression of TNF mRNA] (PMID 35403826)
- sesamol inhibits the reaction [Carbon Tetrachloride results in increased expression of TNF protein] (PMID 25410024)

Effects on cell and tissue processes:
- Lipids promotes the reaction [sesamol inhibits the reaction [Carbon Tetrachloride affects glutathione metabolic process]], in Liver (PMID 25410024)
- Lipids promotes the reaction [sesamol inhibits the reaction [[Carbon Tetrachloride affects glutathione metabolic process] which results in decreased abundance of Glutathione]], in Liver (PMID 25410024)
- [sesamol co-treated with Lipids] affects glutathione metabolic process, in Liver (PMID 25410024)
- [[sesamol co-treated with Lipids] affects glutathione metabolic process] which results in increased abundance of Glutathione, in Liver (PMID 25410024)
- sesamol inhibits the reaction [Carbon Tetrachloride affects glutathione metabolic process], in Liver (PMID 25410024)
- sesamol inhibits the reaction [[Carbon Tetrachloride affects glutathione metabolic process] which results in decreased abundance of Glutathione], in Liver (PMID 25410024)
- Lipids promotes the reaction [sesamol inhibits the reaction [Carbon Tetrachloride results in increased lipid oxidation]], in Liver (PMID 25410024)
- Lipids promotes the reaction [sesamol inhibits the reaction [[Carbon Tetrachloride results in increased lipid oxidation] which results in increased abundance of Malondialdehyde]], in Liver (PMID 25410024)
- sesamol inhibits the reaction [Carbon Tetrachloride results in increased lipid oxidation], in Liver (PMID 25410024)
- sesamol inhibits the reaction [[Carbon Tetrachloride results in increased lipid oxidation] which results in increased abundance of Malondialdehyde], in Liver (PMID 25410024)
- sesamol inhibits the reaction [Aluminum Oxide results in increased positive regulation of necrotic cell death], in Liver (PMID 35403826)
- Lipids promotes the reaction [sesamol inhibits the reaction [Carbon Tetrachloride results in decreased positive regulation of superoxide dismutase activity]], in Liver (PMID 25410024)
- sesamol inhibits the reaction [Carbon Tetrachloride results in decreased positive regulation of superoxide dismutase activity], in Liver (PMID 25410024)
